Regulated entity: PIK3R6
Type: protein
Organism: Homo sapiens
Identifier: Q5UE93
Protein name: Phosphoinositide 3-kinase regulatory subunit 6

Curated causal relations that act on it:
AKT (protein family: AKT1, AKT2, AKT3) up-regulates the activity of PIK3R6 by phosphorylation at Thr607 (SHRPREVtVSLRATG).
  Evidence (PMID 25753393): P84 forms a negative regulatory complex with p110gamma to control PI3Kgamma signalling during cell migration However, phosphorylation at this site was confirmed using an in vitro kinase assay in which Akt kinase was shown to readily phosphorylate Thr607 using a p84 peptide (Figure 1e), where Thr607 in conjunction with surrounding residues forms an Akt kinase consensus sequence In contrast, although p84-T607A exhibited basal p110γ dimerisation, this interaction could not be further induced with stimulation

AKT1 (RAC-alpha serine/threonine-protein kinase) up-regulates the activity of PIK3R6 by phosphorylation at Thr607 (SHRPREVtVSLRATG).
  Evidence (PMID 25753393): P84 forms a negative regulatory complex with p110gamma to control PI3Kgamma signalling during cell migration However, phosphorylation at this site was confirmed using an in vitro kinase assay in which Akt kinase was shown to readily phosphorylate Thr607 using a p84 peptide (Figure 1e), where Thr607 in conjunction with surrounding residues forms an Akt kinase consensus sequence In contrast, although p84-T607A exhibited basal p110γ dimerisation, this interaction could not be further induced with stimulation